CNOT1 (CCR4-NOT transcription complex, subunit 1)
Signalling relations curated in SPIKE. Organism: Homo sapiens.

Interacts with: BTG2 (Y2H) [PMID 17145710, 17353931]; THRB (Y2H) [PMID 16778766]; TAF1 (IP) [PMID 16713569]; CNOT8 (IP) [PMID 16778766, 17353931]; CNOT3 (IP) [PMID 16778766]; CNOT2 (IP) [PMID 16778766]; TOB1 [PMID 18377426]; ATP6V0D1 (IP) [PMID 16713569]; CCR4 (IP) [PMID 17452450]; RXRA (Y2H) [PMID 16778766]; CBX8 (IP) [PMID 17353931]